A biochemical reaction

Equation:
UDP-alpha-D-galactose + Procollagen 5-hydroxy-L-lysine <=> UDP + 5-(D-Galactosyloxy)-L-lysine-procollagen

Compounds:
- UDP (C00015, C9H14N2O12P2)
- UDP-alpha-D-galactose (C00052, C15H24N2O17P2)
- Procollagen 5-hydroxy-L-lysine (C01211, C7H13N3O3R2)
- 5-(D-Galactosyloxy)-L-lysine-procollagen (C04487, C13H23N3O8R2)

Substrate-product pairs:
- UDP / UDP-alpha-D-galactose (RC00005)
- Procollagen 5-hydroxy-L-lysine / 5-(D-Galactosyloxy)-L-lysine-procollagen (RC00397)

Pathways:
- Lysine degradation (map00310)
- Other types of O-glycan biosynthesis (map00514)
- Metabolic pathways (map01100)

Name of this reaction: UDP-alpha-D-galactose:procollagen-5-hydroxy-L-lysine D-galactosyltransferase
KEGG reaction R03380

Enzymes:
- procollagen galactosyltransferase (EC 2.4.1.50)

Orthologs:
- collagen beta-1,O-galactosyltransferase (GLT25D, K11703): human COLGALT2, COLGALT1
- lysyl hydroxylase/galactosyltransferase/glucosyltransferase (PLOD3, K13646): human PLOD3

Cross-references:
- RHEA: 12640
